B3GNT2: pathway-derived functional interactions
Reactome functional interaction network. Organism: Homo sapiens.

B3GNT2 acts on [catalysis] ACAN, FMOD, KERA, LUM, MUC1, MUC12, MUC13, MUC15, MUC16, MUC17, MUC19, MUC2, MUC20, MUC21, MUC3A, MUC3B, MUC4, MUC5AC, MUC5B, MUC6, MUC7, MUCL1, OGN, OMD, PRELP.